Pathway: L-threonine degradation via oxydo-reductase pathway
Organism: Rhizobium etli (strain CIAT 652)

Class: Amino-acid degradation

Sub-pathway: glycine from L-threonine
Step 1 of 2: L-threonine 3-dehydrogenase, gene tdh (RHECIAT_CH0003117), UniProt B3PUI4, EC 1.1.1.103
  L-threonine + NAD(+) = (2S)-2-amino-3-oxobutanoate + NADH + H(+) [RHEA:13161]
  Cofactors: Zn(2+)
  Location: Cytoplasm
  Function: Catalyzes the NAD(+)-dependent oxidation of L-threonine to 2-amino-3-ketobutyrate.
  Evidence for the pathway: by sequence model
